# D-octopine dehydrogenase
KEGG ortholog K23233
Symbol: ODH1
EC: 1.5.1.11

[Reactions catalysed]
Octopine + NAD+ + H2O <=> L-Arginine + Pyruvate + NADH + H+ (R00562)

[Pathways]
Arginine and proline metabolism (map00330)
Metabolic pathways (map01100)

[Functional classification]
Enzymes > 1. Oxidoreductases > 1.5  Acting on the CH-NH group of donors > 1.5.1  With NAD+ or NADP+ as acceptor > 1.5.1.11  D-octopine dehydrogenase

[Cross-references]
GO: 0047830

[References]
Muller A et al. Putative reaction mechanism of heterologously expressed octopine dehydrogenase from the great scallop, Pecten maximus (L). FEBS J 274:6329-39 (2007) doi:10.1111/j.1742-4658.2007.06151.x
